MNXR183636: 22alpha-hydroxysteroid 23-monooxygenase

Reaction: Reduced flavin + (22S,24R)-22-hydroxy-5alpha-ergostan-3-one + O2 = Flavin + 3-dehydro-6-deoxoteasterone + H2O
Not balanced or not checked.
Compounds:
- Reduced flavin (MNXM728242; seedM:cpd21035), C12H11N4O2*, charge 0, SMILES [*]N1C2=CC(C)=C(C)C=C2NC2C(=O)NC(=O)N=C21
- (22S,24R)-22-hydroxy-5alpha-ergostan-3-one (MNXM730419; chebi:59411), C28H48O2, charge 0, SMILES CC(C)[C@H](C)C[C@H](O)[C@@H](C)[C@H]1CC[C@H]2[C@@H]3CC[C@H]4CC(=O)CC[C@]4(C)[C@H]3CC[C@]12C
- O2 (MNXM735438; chebi:15379), O2, charge 0, SMILES O=O
- Flavin (MNXM729101; seedM:cpd11630), C12H9N4O2*, charge 0, SMILES [*]N1C2=CC(C)=C(C)C=C2N=C2C(=O)NC(=O)N=C21
- 3-dehydro-6-deoxoteasterone (MNXM732213; chebi:20710), C28H48O3, charge 0, SMILES CC(C)[C@H](C)[C@@H](O)[C@H](O)[C@@H](C)[C@H]1CC[C@H]2[C@@H]3CC[C@H]4CC(=O)CC[C@]4(C)[C@H]3CC[C@]12C
- H2O (WATER; mnx:WATER), H2O, charge 0, SMILES [H]O[H]
EC numbers: 1.14.14.147 (22alpha-hydroxysteroid 23-monooxygenase)

The same reaction in each source database:
- ModelSEED rxn40729: O2 + 22alpha-Hydroxy-5alpha-campestan-3-one + Reduced flavin = H2O + H+ + Flavin + 3-Dehydro-6-deoxoteasterone
